Reaction catalysed:
- choline + 2 reduced [2Fe-2S]-[ferredoxin] + O2 + 2 H(+) = betaine aldehyde hydrate + 2 oxidized [2Fe-2S]-[ferredoxin] + H2O
Rhea reactions: choline + 2 reduced [2Fe-2S]-[ferredoxin] + O2 + 2 H(+) = betaine aldehyde hydrate + 2 oxidized [2Fe-2S]-[ferredoxin] + H2O (RHEA:17769)
Cofactors recorded on its proteins: [2Fe-2S] cluster (5), Fe cation (5), Mg(2+) (5)
Pathways recorded on its proteins:
- Amine and polyamine biosynthesis; betaine biosynthesis via choline pathway; betaine aldehyde from choline (monooxygenase route) (5)

Swiss-Prot proteins (5 in 5 organisms):
- Amaranthus tricolor (Joseph's coat) (Amaranthus gangeticus): CMO (Q93XE1)
- Arabidopsis thaliana (Mouse-ear cress): At4g29890 (Q9SZR0)
- Atriplex hortensis (Mountain spinach): CMO (Q9LKN0)
- Beta vulgaris (Sugar beet): CMO (O22553)
- Spinacia oleracea (Spinach): CMO (O04121)

This is EC 1.14.15.7, choline monooxygenase.
Class: Oxidoreductases (EC 1.-.-.-) > Acting on paired donors, with incorporation or reduction of molecular oxygen. The oxygen incorporated need not be derived from O2 (EC 1.14.-.-) > With reduced iron-sulfur protein as one donor, and incorporation of one atom of oxygen (EC 1.14.15.-)
Comments:
- Catalyzes the first step of glycine betaine synthesis.
- In many bacteria, plants and animals, the osmoprotectant betaine is synthesized in two steps: (1) choline to betaine aldehyde and (2) betaine aldehyde to betaine.
- Different enzymes are involved in the first reaction.
- In plants, the reaction is catalyzed by this enzyme whereas in animals and many bacteria, it is catalyzed by either membrane-bound EC 1.1.99.1 or soluble EC 1.1.3.17.
- The enzyme involved in the second step, EC 1.2.1.8, appears to be the same in plants, animals and bacteria.
- In some bacteria, betaine is synthesized from glycine through the actions of EC 2.1.1.156 and EC 2.1.1.157.
- Formerly EC 1.14.14.4.
